# Bcl2l1 (Bcl2-like 1)

Organism: Rattus norvegicus
Source: PhosphoSitePlus regulatory sites

Modified sites with a known effect (3):
- S62 phosphorylation: PSWHLADsPAVNGAT | process: apoptosis, altered | PMID 18951975
- S106 phosphorylation: LRYRRAFsDLTSQLH | domain Bcl-2 | function: molecular association, regulation | process: apoptosis, altered | protein binding: VDAC1 (disrupted); Akt1 (induced) | PMID 18951975
- S228 phosphorylation: AGVVLLGsLFSRK__ | process: apoptosis, altered | PMID 18951975

Protein type: Apoptosis; Autophagy; Membrane protein, integral; Mitochondrial
UniProt: P53563
